Events in order:
1. Molecular initiating event: Inhibition, Ca++ ATPase [molecular level]
2. Key event: Increase, Ca++ (intracellular) [cellular level]
3. Key event: Mitochondrial electron transport chain, disrupted [cellular level]
4. Key event: Mitochondrial ATP production, decreased [cellular level]
5. Key event: Increase, Reactive oxygen species [cellular level]
6. Key event: Decreased, Nitric Oxide [cellular level]
7. Key event: Decreased, Long-term potentiation (LTP) [organ level]
8. Adverse outcome: Increase, Oxidative Stress [molecular level]

Causal links:
- Inhibition, Ca++ ATPase leads to Increase, Ca++ (intracellular) (adjacent, evidence high)
- Increase, Ca++ (intracellular) leads to Mitochondrial electron transport chain, disrupted (adjacent, evidence moderate)
- Mitochondrial electron transport chain, disrupted leads to Mitochondrial ATP production, decreased (adjacent, evidence moderate)
- Mitochondrial electron transport chain, disrupted leads to Increase, Reactive oxygen species (adjacent, evidence moderate)
- Increase, Reactive oxygen species leads to Decreased, Nitric Oxide (adjacent, evidence low)
- Increase, Reactive oxygen species leads to Increase, Oxidative Stress (adjacent, evidence high)
- Decreased, Nitric Oxide leads to Decreased, Long-term potentiation (LTP) (adjacent, evidence moderate)

Name: Calcium-mediated neuronal ROS production and energy imbalance
Adverse outcome pathway 26, AOP-Wiki

Abstract:
Chemicals may lead to neurotoxicity through the inhibition of calcium ATPase activity, leading to increased intracellular calcium, increased ROS, and energy imbalance. This may lead to impaired nuerotransmission and oxidative neuronal damage.

Overall assessment:
Consider the following criteria (may include references to KE Relationship pages): 1. concordance of dose-response relationships; 2. temporal concordance among the key events and adverse effect; 3. strength, consistency, and specificity of association of adverse effect and initiating event; 4. biological plausibility, coherence, and consistency of the experimental evidence; 5. alternative mechanisms that logically present themselves and the extent to which they may distract from the postulated AOP. It should be noted that alternative mechanisms of action, if supported, require a separate AOP; 6. uncertainties, inconsistencies and data gaps.